# class B basic helix-loop-helix protein 2
KEGG ortholog K03729
Symbol: BHLHB2, DEC1

Pathways:
  Circadian rhythm (map04710)

Functional classification:
  KEGG Orthology (KO) > Brite Hierarchies > Protein families: genetic information processing > Transcription factors
  Transcription factors > Eukaryotic type > Basic helix-loop-helix (bHLH) > Hairy, Hairy/E(SPL)

Genes in model organisms:
  Homo sapiens (human): BHLHE40
  Mus musculus (house mouse): Bhlhe40
  Rattus norvegicus (rat): Bhlhe40
  Danio rerio (zebrafish): bhlhe40

References:
  Boudjelal M et al. Overexpression of Stra13, a novel retinoic acid-inducible gene of the basic helix-loop-helix family, inhibits mesodermal and promotes neuronal differentiation of P19 cells. Genes Dev 11:2052-65 (1997) PMID:9284045
